glutamate--cysteine ligase
Rhea reaction RHEA:13285 (part 1 of 2)

Enzyme classification: EC 6.3.2.2, glutamate--cysteine ligase
Equation: L-cysteine + L-glutamate + ATP = gamma-L-glutamyl-L-cysteine + ADP + phosphate + H(+)
Left side:
- L-cysteine [L-cysteine zwitterion]: CHEBI:35235; formula C3H7NO2S, charge 0; SMILES [NH3+][C@@H](CS)C(=O)[O-]
- L-glutamate [L-glutamate(1−)]: CHEBI:29985; formula C5H8NO4, charge -1; SMILES [NH3+][C@@H](CCC(=O)[O-])C(=O)[O-]
- ATP [ATP(4−)]: CHEBI:30616; formula C10H12N5O13P3, charge -4; SMILES Nc1ncnc2c1ncn2[C@@H]1O[C@H](COP(=O)([O-])OP(=O)([O-])OP(=O)([O-])[O-])[C@@H](O)[C@H]1O
Right side:
- gamma-L-glutamyl-L-cysteine [L-γ-glutamyl-L-cysteinate(1−)]: CHEBI:58173; formula C8H13N2O5S, charge -1; SMILES [NH3+][C@@H](CCC(=O)N[C@@H](CS)C(=O)[O-])C(=O)[O-]
- ADP [ADP(3−)]: CHEBI:456216; formula C10H12N5O10P2, charge -3; SMILES Nc1ncnc2c1ncn2[C@@H]1O[C@H](COP(=O)([O-])OP(=O)([O-])[O-])[C@@H](O)[C@H]1O
- phosphate [hydrogenphosphate]: CHEBI:43474; formula HO4P, charge -2; SMILES O=P([O-])([O-])O
- H(+) [hydron]: CHEBI:15378; formula H, charge 1; SMILES [H+]
Reaction SMILES (left to right): [NH3+][C@@H](CS)C(=O)[O-].[NH3+][C@@H](CCC(=O)[O-])C(=O)[O-].NC1=NC=NC2=C1N=CN2[C@@H]1O[C@H](COP(=O)([O-])OP(=O)([O-])OP(=O)([O-])[O-])[C@@H](O)[C@H]1O>>[NH3+][C@@H](CCC(=O)N[C@@H](CS)C(=O)[O-])C(=O)[O-].NC1=NC=NC2=C1N=CN2[C@@H]1O[C@H](COP(=O)([O-])OP(=O)([O-])[O-])[C@@H](O)[C@H]1O.O=P([O-])([O-])O.[H+]
Status: approved, chemically balanced.
Gene Ontology function: GO:0004357 glutamate-cysteine ligase activity
Cross-references: EcoCyc GLUTCYSLIG-RXN; MetaCyc GLUTCYSLIG-RXN; Reactome R-HSA-174367.4; KEGG R00894

Enzymes curated in Swiss-Prot (337 proteins, 251 organisms):
- Arabidopsis thaliana (Mouse-ear cress): GSH1, Glutamate--cysteine ligase, chloroplastic (P46309; physiological direction left-to-right; experimental; PMID:15180996)
- Homo sapiens (Human): GCLC, Glutamate--cysteine ligase catalytic subunit (P48506; physiological direction left-to-right; experimental; PMID:12663448, PMID:9675072)
- Mus musculus (Mouse): Gclc, Glutamate--cysteine ligase catalytic subunit (P97494; physiological direction left-to-right; experimental; PMID:16608839)
- Mycobacterium tuberculosis (strain ATCC 25618 / H37Rv): egtA, Glutamate--cysteine ligase EgtA (P9WPK7; experimental; PMID:16262797); Rv0433, Putative glutamate--cysteine ligase 2 (P9WPK9; by sequence model)
- Saccharomyces cerevisiae (strain ATCC 204508 / S288c) (Baker's yeast): GSH1, Glutamate--cysteine ligase (P32477; physiological direction left-to-right; experimental; PMID:1687097)
- Acidovorax ebreus (strain TPSY) (Diaphorobacter sp. (strain TPSY)): Dtpsy_0346, Putative glutamate--cysteine ligase 2 (B9MBR0; by sequence model)
- Acidovorax sp. (strain JS42): Ajs_0357, Putative glutamate--cysteine ligase 2 (A1W2Y5; by sequence model)
- Alcanivorax borkumensis (strain ATCC 700651 / DSM 11573 / NCIMB 13689 / SK2): gshA, Glutamate--cysteine ligase (Q0VSY7; by sequence model)
- Aliivibrio fischeri (strain ATCC 700601 / ES114) (Vibrio fischeri): gshA, Glutamate--cysteine ligase (Q5E7F8; by sequence model)
- Aliivibrio fischeri (strain MJ11) (Vibrio fischeri): gshA, Glutamate--cysteine ligase (B5FAD9; by sequence model)
- Aliivibrio salmonicida (strain LFI1238) (Vibrio salmonicida (strain LFI1238)): gshA, Glutamate--cysteine ligase (B6EGB3; by sequence model)
- Arthrobacter sp. (strain FB24): Arth_2891, Putative glutamate--cysteine ligase 2-1 (A0JZ00; by sequence model); Arth_3862, Putative glutamate--cysteine ligase 2-2 (A0K1R7; by sequence model)
- Azoarcus olearius: azo2276, Putative glutamate--cysteine ligase 2 (A1K7T8; by sequence model)
- Azorhizobium caulinodans (strain ATCC 43989 / DSM 5975 / JCM 20966 / LMG 6465 / NBRC 14845 / NCIMB 13405 / ORS 571): AZC_2303, Putative glutamate--cysteine ligase 2 (A8I5N7; by sequence model)
- Azotobacter vinelandii (strain DJ / ATCC BAA-1303): gshA, Glutamate--cysteine ligase (C1DJH1; by sequence model)
- Baumannia cicadellinicola subsp. Homalodisca coagulata: gshA, Glutamate--cysteine ligase (Q1LTQ6; by sequence model)
- Bdellovibrio bacteriovorus (strain ATCC 15356 / DSM 50701 / NCIMB 9529 / HD100): Bd2263, Putative glutamate--cysteine ligase 2 (Q6MKW4; by sequence model)
- Bordetella avium (strain 197N): BAV0234, Putative glutamate--cysteine ligase 2 (Q2L0C4; by sequence model)
- Bordetella bronchiseptica (strain ATCC BAA-588 / NCTC 13252 / RB50) (Alcaligenes bronchisepticus): gshA, Glutamate--cysteine ligase (Q7WES2; by sequence model); BB0289, Putative glutamate--cysteine ligase 2 (Q7WQP1; by sequence model)
- Bordetella parapertussis (strain 12822 / ATCC BAA-587 / NCTC 13253): BPP0286, Putative glutamate--cysteine ligase 2 (Q7W1R5; by sequence model); gshA, Glutamate--cysteine ligase (Q7W3F2; by sequence model)
- Bordetella pertussis (strain Tohama I / ATCC BAA-589 / NCTC 13251): BP0598, Putative glutamate--cysteine ligase 2 (Q7VS51; by sequence model)
- Bordetella petrii (strain ATCC BAA-461 / DSM 12804 / CCUG 43448 / CIP 107267 / Se-1111R): gshA, Glutamate--cysteine ligase (A9HYE0; by sequence model); Bpet4705, Putative glutamate--cysteine ligase 2 (A9IFL0; by sequence model)
- Bradyrhizobium diazoefficiens (strain JCM 10833 / BCRC 13528 / IAM 13628 / NBRC 14792 / USDA 110): bll3764, Putative glutamate--cysteine ligase 2 (Q89NS0; by sequence model)
- Bradyrhizobium sp. (strain BTAi1 / ATCC BAA-1182): BBta_7205, Putative glutamate--cysteine ligase 2 (A5ESE1; by sequence model)
- Bradyrhizobium sp. (strain ORS 278): BRADO0861, Putative glutamate--cysteine ligase 2 (A4YLK4; by sequence model)
- Brassica juncea (Indian mustard) (Sinapis juncea): GSH1, Glutamate--cysteine ligase, chloroplastic (O23736)
- Buchnera aphidicola subsp. Acyrthosiphon pisum (strain 5A): gshA, Glutamate--cysteine ligase (B8D9I8; by sequence model)
- Buchnera aphidicola subsp. Acyrthosiphon pisum (strain APS) (Acyrthosiphon pisum symbiotic bacterium): gshA, Glutamate--cysteine ligase (P57485)
- Buchnera aphidicola subsp. Acyrthosiphon pisum (strain Tuc7): gshA, Glutamate--cysteine ligase (B8D7U0; by sequence model)
- Buchnera aphidicola subsp. Baizongia pistaciae (strain Bp): gshA, Glutamate--cysteine ligase (Q89AD8)
- Buchnera aphidicola subsp. Schizaphis graminum (strain Sg): gshA, Glutamate--cysteine ligase (P58994)
- Burkholderia ambifaria (strain ATCC BAA-244 / DSM 16087 / CCUG 44356 / LMG 19182 / AMMD) (Burkholderia cepacia (strain AMMD)): Bamb_0059, Putative glutamate--cysteine ligase 2 (Q0BJQ3; by sequence model)
- Burkholderia ambifaria (strain MC40-6): BamMC406_0068, Putative glutamate--cysteine ligase 2 (B1YQ56; by sequence model)
- Burkholderia cenocepacia (strain ATCC BAA-245 / DSM 16553 / LMG 16656 / NCTC 13227 / J2315 / CF5610) (Burkholderia cepacia (strain J2315)): BceJ2315_00010, Putative glutamate--cysteine ligase 2 (B4E558; by sequence model)
- Burkholderia cenocepacia (strain HI2424): Bcen2424_0069, Putative glutamate--cysteine ligase 2 (A0K2U6; by sequence model)
- Burkholderia lata (strain ATCC 17760 / DSM 23089 / LMG 22485 / NCIMB 9086 / R18194 / 383): Bcep18194_A3250, Putative glutamate--cysteine ligase 2 (Q39L14; by sequence model)
- Burkholderia mallei (strain ATCC 23344): BMA2917, Putative glutamate--cysteine ligase 2 (Q62FV3; by sequence model)
- Burkholderia mallei (strain NCTC 10229): BMA10229_A1626, Putative glutamate--cysteine ligase 2 (A2S6N7; by sequence model)
- Burkholderia mallei (strain NCTC 10247): BMA10247_2975, Putative glutamate--cysteine ligase 2 (A3MQF9; by sequence model)
- Burkholderia mallei (strain SAVP1): BMASAVP1_A3394, Putative glutamate--cysteine ligase 2 (A1V8X0; by sequence model)
- Burkholderia multivorans (strain ATCC 17616 / 249): Bmul_0069, Putative glutamate--cysteine ligase 2 (A9AJC7; by sequence model)
- Burkholderia orbicola (strain AU 1054): Bcen_0001, Putative glutamate--cysteine ligase 2 (Q1BZN8; by sequence model)
- Burkholderia orbicola (strain MC0-3): Bcenmc03_0087, Putative glutamate--cysteine ligase 2 (B1K1H9; by sequence model)
- Burkholderia pseudomallei (strain 1106a): BURPS1106A_0001, Putative glutamate--cysteine ligase 2 (A3NPL5; by sequence model)
- Burkholderia pseudomallei (strain 1710b): BURPS1710b_0214, Putative glutamate--cysteine ligase 2 (Q3JXS3; by sequence model)
- Burkholderia pseudomallei (strain 668): BURPS668_0001, Putative glutamate--cysteine ligase 2 (A3N3Y5; by sequence model)
- Burkholderia pseudomallei (strain K96243): BPSL0001, Putative glutamate--cysteine ligase 2 (Q63Z36; by sequence model)
- Burkholderia thailandensis (strain ATCC 700388 / DSM 13276 / CCUG 48851 / CIP 106301 / E264): BTH_I0001, Putative glutamate--cysteine ligase 2 (Q2T2K3; by sequence model)
- Burkholderia vietnamiensis (strain G4 / LMG 22486) (Burkholderia cepacia (strain R1808)): Bcep1808_0078, Putative glutamate--cysteine ligase 2 (A4J9Z8; by sequence model)
- Caenorhabditis elegans: gcs-1, Glutamate--cysteine ligase (Q20117)
- Candida albicans (Yeast): GCS1, Glutamate--cysteine ligase (Q9HF78)
- Chloroflexus aggregans (strain MD-66 / DSM 9485): Cagg_0203, Putative glutamate--cysteine ligase 2 (B8GCV1; by sequence model)
- Chloroflexus aurantiacus (strain ATCC 29364 / DSM 637 / Y-400-fl): Chy400_3862, Putative glutamate--cysteine ligase 2 (B9LEN6; by sequence model)
- Chloroflexus aurantiacus (strain ATCC 29366 / DSM 635 / J-10-fl): Caur_3581, Putative glutamate--cysteine ligase 2 (A9WAH5; by sequence model)
- Chromobacterium violaceum (strain ATCC 12472 / DSM 30191 / JCM 1249 / CCUG 213 / NBRC 12614 / NCIMB 9131 / NCTC 9757 / MK): CV_2904, Putative glutamate--cysteine ligase 2 (Q7NTZ9; by sequence model)
- Citrobacter koseri (strain ATCC BAA-895 / CDC 4225-83 / SGSC4696): CKO_02585, Putative glutamate--cysteine ligase 2 (A8AJN1; by sequence model); gshA, Glutamate--cysteine ligase (A8ANP6; by sequence model)
- Clavibacter michiganensis subsp. michiganensis (strain NCPPB 382): CMM_1366, Putative glutamate--cysteine ligase 2 (A5CQQ7; by sequence model)
- Clavibacter sepedonicus (Clavibacter michiganensis subsp. sepedonicus): CMS0754, Putative glutamate--cysteine ligase 2 (B0REM7; by sequence model)
- Clostridium acetobutylicum (strain ATCC 824 / DSM 792 / JCM 1419 / IAM 19013 / LMG 5710 / NBRC 13948 / NRRL B-527 / VKM B-1787 / 2291 / W): gshA, Glutamate--cysteine ligase (Q97IV1; by sequence model)
- Clostridium perfringens (strain 13 / Type A): gshAB, Glutathione biosynthesis bifunctional protein GshAB (Q8XK30; by sequence model)
- Corynebacterium diphtheriae (strain ATCC 700971 / NCTC 13129 / Biotype gravis): DIP2042, Putative glutamate--cysteine ligase 2 (Q6NF59; by sequence model)
- Corynebacterium efficiens (strain DSM 44549 / YS-314 / AJ 12310 / JCM 11189 / NBRC 100395): CE2574, Putative glutamate--cysteine ligase 2-1 (Q8FMD3; by sequence model); CE2886, Putative glutamate--cysteine ligase 2-2 (Q8FT06; by sequence model)
- Corynebacterium glutamicum (strain ATCC 13032 / DSM 20300 / JCM 1318 / BCRC 11384 / CCUG 27702 / LMG 3730 / NBRC 12168 / NCIMB 10025 / NRRL B-2784 / 534): Cgl2736, Putative glutamate--cysteine ligase 2 (Q8NM44; by sequence model)
- Corynebacterium glutamicum (strain R): cgR_2639, Putative glutamate--cysteine ligase 2 (A4QHD8; by sequence model)
- Corynebacterium jeikeium (strain K411): jk0264, Putative glutamate--cysteine ligase 2 (Q4JXP1; by sequence model)
- Corynebacterium urealyticum (strain ATCC 43042 / DSM 7109): cu1720, Putative glutamate--cysteine ligase 2 (B1VHM9; by sequence model)
- Cronobacter sakazakii (strain ATCC BAA-894) (Enterobacter sakazakii): gshA, Glutamate--cysteine ligase (A7MJ27; by sequence model); ESA_02733, Putative glutamate--cysteine ligase 2 (A7MNP0; by sequence model)
- Cupriavidus metallidurans (strain ATCC 43123 / DSM 2839 / NBRC 102507 / CH34) (Ralstonia metallidurans): Rmet_3485, Putative glutamate--cysteine ligase 2 (Q1LHL9; by sequence model)
- Cupriavidus necator (strain ATCC 17699 / DSM 428 / KCTC 22496 / NCIMB 10442 / H16 / Stanier 337) (Ralstonia eutropha): H16_A3627, Putative glutamate--cysteine ligase 2 (Q0K5N7; by sequence model)
- Cupriavidus pinatubonensis (strain JMP 134 / LMG 1197) (Cupriavidus necator (strain JMP 134)): Reut_A3336, Putative glutamate--cysteine ligase 2 (Q46VZ0; by sequence model)
- Cupriavidus taiwanensis (strain DSM 17343 / BCRC 17206 / CCUG 44338 / CIP 107171 / LMG 19424 / R1) (Ralstonia taiwanensis (strain LMG 19424)): RALTA_A3082, Putative glutamate--cysteine ligase 2 (B3R7K5; by sequence model)
- Dechloromonas aromatica (strain RCB): Daro_2114, Putative glutamate--cysteine ligase 2 (Q47E74; by sequence model)
- Desulfotalea psychrophila (strain LSv54 / DSM 12343): gshAB, Glutathione biosynthesis bifunctional protein GshAB (Q6ANW2; by sequence model)
- Dictyostelium discoideum (Social amoeba): gcsA, Glutamate--cysteine ligase (Q54PC2; physiological direction left-to-right; curator inference; PMID:15993406)
- Dinoroseobacter shibae (strain DSM 16493 / NCIMB 14021 / DFL 12): Dshi_1749, Putative glutamate--cysteine ligase 2 (A8LME6; by sequence model)
- Drosophila melanogaster (Fruit fly): Gclc, Glutamate--cysteine ligase (Q9W3K5; physiological direction left-to-right; by similarity)
- Ectopseudomonas mendocina (strain ymp) (Pseudomonas mendocina): gshA, Glutamate--cysteine ligase (A4XP63; by sequence model); Pmen_2301, Putative glutamate--cysteine ligase 2 (A4XUP3; by sequence model)
- Edwardsiella ictaluri (strain 93-146): gshA, Glutamate--cysteine ligase (C5BGG7; by sequence model)
- Enterobacter sp. (strain 638): Ent638_1085, Putative glutamate--cysteine ligase 2 (A4W7T6; by sequence model); gshA, Glutamate--cysteine ligase (A4WDQ2; by sequence model)
- Enterococcus faecalis (strain ATCC 700802 / V583): gshAB, Glutathione biosynthesis bifunctional protein GshAB (Q82ZG8; by sequence model)
- Erwinia tasmaniensis (strain DSM 17950 / CFBP 7177 / CIP 109463 / NCPPB 4357 / Et1/99): gshA, Glutamate--cysteine ligase (B2VHD0; by sequence model)
- Escherichia coli (strain 55989 / EAEC): ybdK, Putative glutamate--cysteine ligase 2 (B7L8G3; by sequence model); gshA, Glutamate--cysteine ligase (B7LEA4; by sequence model)
- Escherichia coli (strain ATCC 8739 / DSM 1576 / NBRC 3972 / NCIMB 8545 / WDCM 00012 / Crooks): gshA, Glutamate--cysteine ligase (B1IUY6; by sequence model); ybdK, Putative glutamate--cysteine ligase 2 (B1IYM7; by sequence model)
- Escherichia coli (strain K12 / DH10B): gshA, Glutamate--cysteine ligase (B1XCM1; by sequence model)
- Escherichia coli (strain K12 / MC4100 / BW2952): ybdK, Putative glutamate--cysteine ligase 2 (C4ZV25; by sequence model); gshA, Glutamate--cysteine ligase (C4ZYT8; by sequence model)
- Escherichia coli (strain K12): gshA, Glutamate--cysteine ligase (P0A6W9); ybdK, Putative glutamate--cysteine ligase 2 (P77213; by sequence model)
- Escherichia coli (strain SE11): ybdK, Putative glutamate--cysteine ligase 2 (B6I0N0; by sequence model); gshA, Glutamate--cysteine ligase (B6I679; by sequence model)
- Escherichia coli (strain SMS-3-5 / SECEC): ybdK, Putative glutamate--cysteine ligase 2 (B1LKH2; by sequence model); gshA, Glutamate--cysteine ligase (B1LPG3; by sequence model)
- Escherichia coli (strain UTI89 / UPEC): gshA, Glutamate--cysteine ligase (Q1R808; by sequence model); ybdK, Putative glutamate--cysteine ligase 2 (Q1REY3; by sequence model)
- Escherichia coli O127:H6 (strain E2348/69 / EPEC): gshA, Glutamate--cysteine ligase (B7UHB1; by sequence model); ybdK, Putative glutamate--cysteine ligase 2 (B7UKM3; by sequence model)
- Escherichia coli O139:H28 (strain E24377A / ETEC): ybdK, Putative glutamate--cysteine ligase 2 (A7ZIW5; by sequence model); gshA, Glutamate--cysteine ligase (A7ZQC1; by sequence model)
- Escherichia coli O157:H7: gshA, Glutamate--cysteine ligase (Q8X900; by sequence model); ybdK, Putative glutamate--cysteine ligase 2 (Q8XBX1; by sequence model)
- Escherichia coli O157:H7 (strain EC4115 / EHEC): ybdK, Putative glutamate--cysteine ligase 2 (B5YPS4; by sequence model); gshA, Glutamate--cysteine ligase (B5Z2A3; by sequence model)
- Escherichia coli O17:K52:H18 (strain UMN026 / ExPEC): gshA, Glutamate--cysteine ligase (B7N6S3; by sequence model); ybdK, Putative glutamate--cysteine ligase 2 (B7N9I5; by sequence model)
- Escherichia coli O1:K1 / APEC: ybdK, Putative glutamate--cysteine ligase 2 (A1A8L2; by sequence model)
- Escherichia coli O45:K1 (strain S88 / ExPEC): ybdK, Putative glutamate--cysteine ligase 2 (B7MEZ2; by sequence model); gshA, Glutamate--cysteine ligase (B7MKG2; by sequence model)
- Escherichia coli O6:H1 (strain CFT073 / ATCC 700928 / UPEC): gshA, Glutamate--cysteine ligase (P0A6X0); ybdK, Putative glutamate--cysteine ligase 2 (Q8FK30; by sequence model)
- Escherichia coli O6:K15:H31 (strain 536 / UPEC): gshA, Glutamate--cysteine ligase (Q0TEI7; by sequence model); ybdK, Putative glutamate--cysteine ligase 2 (Q0TK91; by sequence model)
- Escherichia coli O7:K1 (strain IAI39 / ExPEC): ybdK, Putative glutamate--cysteine ligase 2 (B7NLU0; by sequence model); gshA, Glutamate--cysteine ligase (B7NSH3; by sequence model)
- Escherichia coli O8 (strain IAI1): ybdK, Putative glutamate--cysteine ligase 2 (B7M4R1; by sequence model); gshA, Glutamate--cysteine ligase (B7M9D0; by sequence model)
- Escherichia coli O81 (strain ED1a): ybdK, Putative glutamate--cysteine ligase 2 (B7MRL6; by sequence model); gshA, Glutamate--cysteine ligase (B7MYJ3; by sequence model)
- Escherichia coli O9:H4 (strain HS): ybdK, Putative glutamate--cysteine ligase 2 (A7ZXK4; by sequence model); gshA, Glutamate--cysteine ligase (A8A3H0; by sequence model)
- Escherichia fergusonii (strain ATCC 35469 / DSM 13698 / CCUG 18766 / IAM 14443 / JCM 21226 / LMG 7866 / NBRC 102419 / NCTC 12128 / CDC 0568-73): ybdK, Putative glutamate--cysteine ligase 2 (B7LLN2; by sequence model); gshA, Glutamate--cysteine ligase (B7LVZ1; by sequence model)
- Frankia alni (strain DSM 45986 / CECT 9034 / ACN14a): FRAAL4489, Putative glutamate--cysteine ligase 2-3 (Q0RHA0); FRAAL3294, Putative glutamate--cysteine ligase 2-2 (Q0RKL9; by sequence model); FRAAL1203, Putative glutamate--cysteine ligase 2-1 (Q0RRF4; by sequence model)
- Frankia casuarinae (strain DSM 45818 / CECT 9043 / HFP020203 / CcI3): Francci3_2911, Putative glutamate--cysteine ligase 2-2 (Q2J8X3); Francci3_0693, Putative glutamate--cysteine ligase 2-1 (Q2JF65; by sequence model)
- Gloeobacter violaceus (strain ATCC 29082 / PCC 7421): gll2294, Putative glutamate--cysteine ligase 2 (Q7NI89; by sequence model)
- Hahella chejuensis (strain KCTC 2396): gshA, Glutamate--cysteine ligase (Q2S8F7; by sequence model)
- Haloarcula marismortui (strain ATCC 43049 / DSM 3752 / JCM 8966 / VKM B-1809) (Halobacterium marismortui): gshA, Glutamate--cysteine ligase (Q5V3Q5; by sequence model)
- Halobacterium salinarum (strain ATCC 29341 / DSM 671 / R1): gshA, Glutamate--cysteine ligase (B0R5I4; by sequence model)
- Halobacterium salinarum (strain ATCC 700922 / JCM 11081 / NRC-1) (Halobacterium halobium): gshA, Glutamate--cysteine ligase (Q9HPZ9; by sequence model)
- Haloferax volcanii (strain ATCC 29605 / DSM 3757 / JCM 8879 / NBRC 14742 / NCIMB 2012 / VKM B-1768 / DS2) (Halobacterium volcanii): gshA, Glutamate--cysteine ligase (D4GZN2; by sequence model)
- Haloquadratum walsbyi (strain DSM 16790 / HBSQ001): gshA, Glutamate--cysteine ligase (Q18H65; by sequence model)
- Halorubrum lacusprofundi (strain ATCC 49239 / DSM 5036 / JCM 8891 / ACAM 34): gshA, Glutamate--cysteine ligase (B9LMG2; by sequence model)
- Herminiimonas arsenicoxydans: HEAR2518, Putative glutamate--cysteine ligase 2 (A4G807; by sequence model)
- Herpetosiphon aurantiacus (strain ATCC 23779 / DSM 785 / 114-95): Haur_4831, Putative glutamate--cysteine ligase 2 (A9B2Z8; by sequence model)
- Jannaschia sp. (strain CCS1): Jann_1911, Putative glutamate--cysteine ligase 2 (Q28R34; by sequence model)
- Janthinobacterium sp. (strain Marseille) (Minibacterium massiliensis): gshA, Glutamate--cysteine ligase (A6SX59; by sequence model); mma_2607, Putative glutamate--cysteine ligase 2 (A6T1A0; by sequence model)
- Klebsiella pneumoniae subsp. pneumoniae (strain ATCC 700721 / MGH 78578): KPN78578_05520, Putative glutamate--cysteine ligase 2 (A6T5Z2; by sequence model); gshA, Glutamate--cysteine ligase (A6TCV4; by sequence model)
- Klebsiella variicola (strain 342) (Klebsiella pneumoniae): gshA, Glutamate--cysteine ligase (B5XVC3; by sequence model); KPK_4022, Putative glutamate--cysteine ligase 2 (B5Y035; by sequence model)
- Lactiplantibacillus plantarum (strain ATCC BAA-793 / NCIMB 8826 / WCFS1) (Lactobacillus plantarum): gshAB, Glutathione biosynthesis bifunctional protein GshAB (Q88UW5)
- Laribacter hongkongensis (strain HLHK9): LHK_00706, Putative glutamate--cysteine ligase 2 (C1DD64; by sequence model)
- Legionella pneumophila (strain Corby): LPC_0414, Putative glutamate--cysteine ligase 2-1 (A5IAK4; by sequence model); LPC_2680, Putative glutamate--cysteine ligase 2-2 (A5IGU3; by sequence model)
- Legionella pneumophila (strain Lens): lpl2647, Putative glutamate--cysteine ligase 2-2 (Q5WT78; by sequence model); lpl0652, Putative glutamate--cysteine ligase 2-1 (Q5WYT4; by sequence model)
- Legionella pneumophila (strain Paris): lpp2776, Putative glutamate--cysteine ligase 2-2 (Q5X1G7; by sequence model); lpp0668, Putative glutamate--cysteine ligase 2-1 (Q5X7D7; by sequence model)
- Legionella pneumophila subsp. pneumophila (strain Philadelphia 1 / ATCC 33152 / DSM 7513): lpg2719, Putative glutamate--cysteine ligase 2 (Q5ZS01; by sequence model)
- Leifsonia xyli subsp. xyli (strain CTCB07): Lxx14910, Putative glutamate--cysteine ligase 2 (Q6AE97; by sequence model)
